Type: chemical
Organism: Homo sapiens

Targets:
1. [this chemical] down-regulates TGFBR1 by chemical inhibition. Other, PMID 18075500

Regulator: 452342-67-5
Identifier: CID:10202642